Ortholog: two-component system, cell cycle response regulator PopA
KEGG ortholog K13591
Symbol: popA

[Pathways]
* Cell cycle - Caulobacter (map04112)

[Functional classification]
* KEGG Orthology (KO) > Brite Hierarchies > Protein families: signaling and cellular processes > Two-component system
* Two-component system > Cell cycle family > PleC-PleD (cell fate control)

[Cross-references]
* COG: COG3706
* GO: 0000156

[References]
* Jenal U. The role of proteolysis in the Caulobacter crescentus cell cycle and development. Res Microbiol 160:687-95 (2009) PMID:19781638 [Caulobacter]
* Hengge R. Principles of c-di-GMP signalling in bacteria. Nat Rev Microbiol 7:263-73 (2009) doi:10.1038/nrmicro2109
* Duerig A et al. Second messenger-mediated spatiotemporal control of protein degradation regulates bacterial cell cycle progression. Genes Dev 23:93-104 (2009) doi:10.1101/gad.502409
